Sucrose
Homo sapiens, Comparative Toxicogenomics Database, MeSH D013395

Sucrose results in increased expression of mRNA:
- FGF2, HBEGF (PMID 26800359)

Sucrose results in increased expression of protein:
- INS (PMID 1805284)

Sucrose results in decreased activity of protein:
- NTS (PMID 18313772)

Interactions in context:
- Oligosaccharides inhibits the reaction [[Sucrose co-treated with Dietary Fats] affects the expression of IRS1 mRNA] (PMID 31181236)
- Oligosaccharides inhibits the reaction [[Sucrose co-treated with Dietary Fats] affects the expression of IRS1 protein] (PMID 31181236)
- Oligosaccharides inhibits the reaction [[Sucrose co-treated with Dietary Fats] affects the expression of MAPK8 mRNA] (PMID 31181236)
- [Oligosaccharides co-treated with Sucrose co-treated with Dietary Fats] affects the expression of MAPK9 mRNA (PMID 31181236)
- Sucrose promotes the reaction [bisindolylmaleimide I results in increased activity of NTS protein] (PMID 18313772)
- Sucrose promotes the reaction [Tetradecanoylphorbol Acetate results in decreased activity of NTS protein] (PMID 18313772)
- Oligosaccharides inhibits the reaction [[Sucrose co-treated with Dietary Fats] affects the expression of PIK3CA mRNA] (PMID 31181236)
- Oligosaccharides inhibits the reaction [[Sucrose co-treated with Dietary Fats] affects the expression of SLC2A4 mRNA] (PMID 31181236)
- Oligosaccharides inhibits the reaction [[Sucrose co-treated with Dietary Fats] affects the expression of SLC2A4 protein] (PMID 31181236)
- Sucrose inhibits the reaction [Zinc results in increased degradation of SLC39A4 protein] (PMID 17202136)
- Sucrose binds to and results in increased activity of TAS1R2 protein (PMID 20173092)
- Sucrose results in increased activity of [TAS1R2 protein binds to TAS1R3 protein] (PMID 20173092)

Effects on cell and tissue processes:
- [sodium arsenite affects carbohydrate metabolic process] which results in decreased abundance of Sucrose, in Hep G2 Cells (PMID 38734222)
- bisindolylmaleimide I inhibits the reaction [Sucrose results in increased positive regulation of protein kinase C activity], in Prostate, Cell Line, Tumor (PMID 18313772)
- Sucrose results in increased positive regulation of protein kinase C activity, in Prostate, Cell Line, Tumor (PMID 18313772)
- Sucrose results in decreased positive regulation of receptor internalization, in Prostate, Cell Line, Tumor (PMID 18313772)
- [Sucrose results in decreased positive regulation of receptor internalization] which results in decreased uptake of GRP protein modified form, in Prostate, Cell Line, Tumor (PMID 18313772)
- [ochratoxin A affects regulation of cellular metabolic process] which affects the abundance of Sucrose, in Kidney Tubules, Proximal, Cell Line (PMID 30559759)
- [potassium bromate affects regulation of cellular metabolic process] which results in decreased abundance of Sucrose, in Kidney Tubules, Proximal, Cell Line (PMID 30559759)
